Organism: Pseudomonas aeruginosa PAO1
Location: Cytoplasmic
Specific function: catalytic activity

## Gene Ontology
Function: catalytic activity

Protein: probable HIT family protein (PA0656); also called ycfF